A KEGG ortholog group

Pathways
* Virion - Hepatitis viruses (map03272)
* Hematopoietic cell lineage (map04640)

Functional classification
* KEGG Orthology (KO) > Brite Hierarchies > Protein families: signaling and cellular processes > Cilium and associated proteins
* KEGG Orthology (KO) > Brite Hierarchies > Protein families: signaling and cellular processes > Exosome
* KEGG Orthology (KO) > Brite Hierarchies > Protein families: signaling and cellular processes > CD molecules
* Cilium and associated proteins > Motile cilia and associated proteins > Sperm associated proteins
* Exosome > Exosomal proteins > Proteins found in most exosomes
* CD molecules > Proteins

The ortholog described above: CD9 antigen
KEGG ortholog K06460
Symbol: CD9, TSPAN29

Genes in model organisms
* Homo sapiens (human): CD9
* Mus musculus (house mouse): Cd9
* Rattus norvegicus (rat): Cd9
* Danio rerio (zebrafish): cd9a, cd9b

References
* Boucheix C et al. Molecular cloning of the CD9 antigen. A new family of cell surface proteins. J Biol Chem 266:117-22 (1991) PMID:1840589
* Leung KT et al. The tetraspanin CD9 regulates migration, adhesion, and homing of human cord blood CD34+ hematopoietic stem and progenitor cells. Blood 117:1840-50 (2011) doi:10.1182/blood-2010-04-281329
